MNXR105369: Acyl-Coenzyme A dehydrogenase family, member 9 Bile acid biosynthesis

Reaction: (25R)-3alpha,7alpha,12alpha-trihydroxy-5beta-cholestan-26-oyl-CoA (MNXM1103601) + 4 H(+) (MNXM1) + O2 (MNXM735438) = 3alpha,7alpha,12alpha-trihydroxy-5beta-cholest-24-en-26-oyl-CoA (MNXM1103943) + H2O2 (MNXM732620)
Mass and charge balanced.
EC numbers: 1.3.3.6 (acyl-CoA oxidase)

The same reaction in each source database:
- BiGG r0706 (Acyl-Coenzyme A dehydrogenase family, member 9 Bile acid biosynthesis): Hydrogen peroxide + 3alpha,7alpha,12alpha-Trihydroxy-5beta-cholest-24-enoyl-CoA = O2 O2 + 3alpha,7alpha,12alpha-Trihydroxy-5beta-cholestanoyl-CoA
- VMH r0706: O2 + (25R)-3alpha,7alpha,12alpha-trihydroxy-5beta-cholestan-26-oyl-CoA(4-) => Hydrogen peroxide + 3alpha,7alpha,12alpha-Trihydroxy-5beta-cholest-24-enoyl-CoA
